# The Mechanosensitive Calcium Channel (MCA) Family (TC 1.A.87)

Transporter Classification Database family. Class 1: Channels/Pores; subclass 1.A: α-Type Channels. Superfamily: Leucine-rich Repeat-containing Domain (LRRD) Superfamily. 39 transport systems.

1.A.87.1.1  Plant Ca2+ channel protein, Mid1 complementary activity 1, MCA1 (Iida et al. 2013). MCA1 and MCA2 each forms a homotetramer and exhibit Ca2+-permeable mechanosensitive channel activity. Both are single-pass type I transmembrane proteins with their N-termini located extracellularly and their C-termini located intracellularly. An EF hand-like motif, coiled-coil motif, and Plac8 motif may all be in the cytoplasm, suggesting that the activities of both channels can be regulated by intracellular Ca2+ and protein interactions (Kamano et al. 2015). However, hydropathy plots suggest that the Plac8 domain may be transmembrane with 3 TMSs. mca1 but not mca2 mutants show defects in root entry into hard agar, whereas mca2 but not mca1 mutants are defective in Ca2+ uptake in A. thaliana roots (Hamilton et al. 2015). Root growth reduction in response to mechanical stress involves MCA1 tgether with WDL5 (Q94C48) subject to ethylene-mediated regulation) and the co-receptor BAK1 (Q94F62) (Okamoto et al. 2021).
  Example: MCA1 of Arabidopsis thaliana [Plants]
  Substrates: calcium(2+)
  Protein: MCA1 (Q8L7E9) - Protein MID1-COMPLEMENTING ACTIVITY 1 - Arabidopsis thaliana (Mouse-ear cress) - Cell membrane / Single-pass membrane protein

1.A.87.1.2  Plant Ca2+ channel protein, Mid1 complementary activity 2, MCA2 (Iida et al. 2013). Catalyzes mechanical stress-induced Ca2+ influx. It is tetrameric with a small transmembrane domain and a large cytoplasmic domain (Shigematsu et al. 2014). MCA1 and MCA2 both have their N-termini located extracellularly and their C-termini located intracellularly. An EF hand-like motif, coiled-coil motif, and Plac8 motif may all be in the cytoplasm, suggesting that the activities of both channels can be regulated by intracellular Ca2+ and protein interactions (Kamano et al. 2015). However hydropathy plots suggest that the Plac8 domain may be transmembrane with 3 TMSs. mca1 but not mca2 mutants show defects in root entry into hard agar, whereas mca2 but not mca1 mutants are defective in Ca2+ uptake in A. thaliana roots (Hamilton et al. 2015).
  Example: MCA2 of Arabidopsis thaliana [Plants]
  Substrates: calcium(2+)
  Protein: MCA2 (Q3EBY6) - Protein MID1-COMPLEMENTING ACTIVITY 2 - Arabidopsis thaliana (Mouse-ear cress) - Cell membrane / Single-pass membrane protein

1.A.87.1.3  MCA1 isoform X2 of 377 aas with one N-terminal TMS and possibly 3 or 4 C-terminal TMSs.
  Example: MCA1 of Solanum pennellii (Lycopersicon pennellii)
  Substrates: calcium(2+)
  Protein: XP_015068340 - XP_015068340.1 PREDICTED: protein MID1-COMPLEMENTING ACTIVITY 1-like isoform X2 - Solanum pennellii

1.A.87.1.4  PLAC8 family protein of 385 aas with MID1-complementing activity.
  Example: PLAC8 family protein of Theobroma cacao
  Protein: XP_007008883 - XP_007008883.2 PREDICTED: protein MID1-COMPLEMENTING ACTIVITY 1 - Theobroma cacao

1.A.87.1.5  Mid1 complementing activity 1 of 154 aa
  Example: MCA1 of Vigna radiata
  Protein: XP_014504225 - XP_014504225.1 protein MID1-COMPLEMENTING ACTIVITY 1 - Vigna radiata var. radiata

1.A.87.2.1  Receptor protein kinase of 567 aas. The first 140 aas are homologous to the N-terminal domains of MCA1 and 2; residues 240 - 430 are homologous to ser/thr protein kinases of 9.A.15.1.1, 9.B.45.1.3 and 9.B.106.3.1.
  Example: Receptor protein kinase of Zea mays [Plants]
  Substrates: calcium(2+)
  Protein: K7UE65 - Uncharacterized protein - Zea mays (Maize) - 1 TMS

1.A.87.2.2  Protein kinase domain protein of 522 aas.
  Example: PKD protein of Oryza sativa [Plants]
  Protein: Q2QQC1 - Protein kinase domain containing protein - Oryza sativa subsp. japonica (Rice) - 1 TMS

1.A.87.2.3  Receptor for extracellular ATP which functions in plant growth, development and stress responses; lectin receptor kinase 1.9; DORN1. Binds ATP with high affinity (46nM) and is required ofr ATP-induced calcium response, mitogen-activated protein kinase activation and normal gene expression (Choi et al. 2014).
  Example: DORN1 of Arabidopsis thaliana [Plants]
  Substrates: calcium(2+)
  Protein: LECRK19 (Q9LSR8) - L-type lectin-domain containing receptor kinase I.9 - Arabidopsis thaliana (Mouse-ear cress) - 2 TMS - Cell membrane / Single-pass type I membrane protein

1.A.87.2.4  GHR1 (GUARD CELL HYDROGEN PEROXIDE-RESISTANT 1) transmembrane receptor-like protein of 1053 aas and 1 - 3 TMSs. Regulates the SLAC1 protein (2.A.16.5.1) (Wang et al. 2017). The C-terminus shows extensive sequence similarity with members of this family, but the N-terminus shows similarity with members of family 3.A.20 (Leucine repeat proteins).
  Example: GHR1 of Arabidopsis thaliana
  Protein: GHR1 (T1T4Z8) - LRR receptor-like serine/threonine-protein kinase GHR1 - Arabidopsis thaliana (Mouse-ear cress) - 1 TMS

1.A.87.2.5  Uncharacterized protein with an ATP binding domain of 629 aas and 2 TMSs.
  Example: UP of Arabidopsis thaliana [Plants]
  Protein: Q9FZB9 - Putative uncharacterized protein T14L22.1 - Arabidopsis thaliana (Mouse-ear cress) - 2 TMS

1.A.87.2.6  Protein BRASSINOSTEROID INSENSITIVE 1, BRI1, of 1196 aas and 2 or 3 TMSs. Receptor with kinase activity acting on both serine/threonine- and tyrosine-containing substrates. In response to brassinosteroid binding, it regulates a signaling cascade involved in plant development, including expression of light- and stress-regulated genes, promotion of cell elongation, normal leaf and chloroplast senescence, and flowering. It binds brassinolide, and less effectively, castasterone (Oh et al. 2009).
  Example: BRI1 of Arabidopsis thaliana
  Protein: BRI1 (O22476) - Protein BRASSINOSTEROID INSENSITIVE 1 - Arabidopsis thaliana (Mouse-ear cress) - 2 TMS - Cell membrane / Single-pass type I membrane protein
  Structures: 3RGX, 3RGZ, 3RIZ, 3RJ0, 4LSA, 4LSX, 4M7E, 4OH4, 4Q5J, 5LPB, 5LPV, 5LPW, 5LPY, 5LPZ, 6FIF

1.A.87.2.9  The phytosulfokine receptor, PSKR1, of 1008 aas with both a serine/threonine-protein kinase activity and a guanylate cyclase activity (Kwezi et al. 2011). In response to phytosulfokine binding, it activates a signaling cascade involved in plant cell differentiation, organogenesis, somatic embryogenesis, cellular proliferation and plant growth. It is also involved in plant immunity, with antagonistic effects on bacterial and fungal resistances (Mosher et al. 2013). CNGC17 and AHAs form a functional cation-translocating unit that is activated by PSKR1/BAK1 and possibly other BAK1/RLK complexes (Ladwig et al. 2015). PSKR is a transmembrane LRR-RLK family protein with a binding site for the small signalling peptide, phytosulfokine (PSK). There are 15 members in rice (Orysa sativa), induced under different conditions in different plant tissues (Nagar et al. 2020). PSKR1 and PSYR1 mediate a signaling pathway in response to two distinct ligands, which redundantly contribute to cellular proliferation and plant growth (Amano et al. 2007).
  Example: PSKR1 of Arabidopsis thaliana (Mouse-ear cress)
  Protein: PSKR1 (Q9ZVR7) - Phytosulfokine receptor 1 - Arabidopsis thaliana (Mouse-ear cress) - Cell membrane / Single-pass type I membrane protein
  Structures: 4Z63, 4Z64

1.A.87.2.10  Uncharacterized leucine-rich repeat domain-containing proteins of 387 aas and putative protein kinase of 399 aas, respectively, each with one TMS, the first of these proteins at the N-terminus, and the second near its C-terminus. These two proteins are most similar to different parts of the other proteins in TC subclass # 1.A.87.2.
  Example: UPs of Desulfosarcina alkanivorans
  Proteins: WP_155316596.1 - leucine-rich repeat domain-containing protein - Desulfosarcina alkanivorans - 1 TMS; WP_155315461 - WP_155315461.1 serine/threonine protein kinase - Desulfosarcina alkanivorans - 2 TMS

1.A.87.2.11  Leucine-rich repeat (LRR) receptor-like serine/threonine-protein kinase, ERECTA, of 966 aas and 2 TMSs, one at the N-terminus of the protein, and one at residues 580 - 600. Oterh peaks of hydrophobicity may also be transmembrane. It is a receptor kinase that, together with ERL1 and ERL2, regulates aerial architecture, including inflorescence (e.g. shoot apical meristem-originating organ shape, elongation of the internode and pedicels, and adaxial-abaxial polarity), and stomatal patterning (e.g. density and clustering), probably by tuning cell division and expansion. It regulates canalization as well as cell wall composition and structure, and it confers resistance to the pathogenic bacteria Ralstonia solanacearum and to the necrotrophic fungi Plectosphaerella cucumerina and Pythium irregulare. It is required for callose deposition upon infection. (Torii et al. 1996).
  Example: ERL2 of Arabidopsis thaliana
  Protein: ERECTA (Q42371) - LRR receptor-like serine/threonine-protein kinase ERECTA - Arabidopsis thaliana (Mouse-ear cress) - 3 TMS - Cell membrane / Single-pass type I membrane protein

1.A.87.2.12  Receptor-like kinase 1, RKL1, of 655 aas and 2 TMSs, one N-terminal and one centrally located. These receptor-like kinases directly regulate the functions of membrane transport proteins in plants (Li et al. 2022).
  Example: RKL1 of Arabidopsis thaliana
  Substrates: protein
  Protein: OAP18771.1 - RKL1 - Arabidopsis thaliana - 1 TMS

1.A.87.2.13  Transmembrane kinase receptor of 942 aas and 2 TMSs, one at the N-terminus of the protein and the second at residue 490 (Chang et al. 1992). It phosphorylates only serine and threonine residues (Schaller and Bleecker 1993) and is involved in auxin signal transduction and cell expansion as well as proliferation regulation (Dai et al. 2013). With ABP1, it is a cell surface auxin perception complex that activates ROP signaling pathways (Xu et al. 2014). It is required for auxin promotion of pavement cell interdigitation and promotes the formation of the ABP1-TMK1 protein complex (Xu et al. 2014).
  Example: TMK1 of Arabidoopsis thaliana
  Protein: TMK1 (P43298) - Receptor protein kinase TMK1 - Arabidopsis thaliana (Mouse-ear cress) - 3 TMS - Cell membrane / Single-pass type I membrane protein

1.A.87.2.14  Nod-factor receptor 1a, NFR1, of 621 aas and about 6 TMSs in an estimated 2 + 1 + 1 + 1 + 1 TMS topology. This protein plus NFR5 constitutes the Lotus japonicus core receptor complex in root nodule symbiosis that initiates the cortical root nodule organogenesis program (Rübsam et al. 2023).
  Example: NFR1 of Lotus japonicus
  Protein: Q70KR8 - Nod-facor receptor 1a - Lotus japonicus (Lotus corniculatus var. japonicus) - 4 TMS

1.A.87.2.15  Nod-factor receptor 5, NFR5, of 595 aas and about possibly 3 TMSs, one at the N-terminus, one at residue 250, and one at residue 470. This protein plus NFR1 (TC# 1.A.87.2.14) constitutes the Lotus japonicus core receptor complex in root nodule symbiosis that initiates the cortical root nodule organogenesis program (Rübsam et al. 2023).
  Example: NFR5 of Lotus japonicus
  Protein: CAE02598 - CAE02598.1 Nod-factor receptor 5 - Lotus japonicus - 1 TMS

1.A.87.2.16  G-type lectin S-receptor-like serine/threonine-protein kinase, SRK, of 853 aas with possibly 4 TMSs, one at the N-terminus of the protein, and 3 more at residues 450, 580 and 710 (Zhou et al. 2023).
  Example: SRK of Arabidopsis thaliana
  Substrates: protein
  Protein: SRK (P0DH86) - G-type lectin S-receptor-like serine/threonine-protein kinase SRK - Arabidopsis thaliana (Mouse-ear cress) - 3 TMS - Cell membrane / Single-pass type I membrane protein

1.A.87.2.17  Pseudokinase (serine/threonine protein kinase), ZRK1, of 351 aas and 2 strongly hydrophobic TMSs (at residues 130 and 260) (Bi et al. 2021).
  Example: ZRK1 of Arabidopsis thaliana
  Protein: ZRK1 (Q9SVY5) - Serine/threonine-protein kinase ZRK1 - Arabidopsis thaliana (Mouse-ear cress) - 1 TMS

1.A.87.2.18  The ZAR1-RKS1-PBL2UMP complex which transports cations including Ca2+ (Bi et al. 2021).The cations transported include Na+, K+, Cs+, Mg2+ and Ca2+. All three proteins included in this complex are homologous to the proteins in TC family 1.A.87.
  Example: ZAR1 of 716 aas (Q9ZU46) RKS1 of 833 aas (Q9ZT07) PBL2UMP of 426 aas (O49839) [The ZAR1-RKS1-PBL2UMP complex of Arabidopsis thaliana:]
  Proteins: ZAR1 (Q9ZU46) - Receptor protein kinase-like protein ZAR1 - Arabidopsis thaliana (Mouse-ear cress) - Cell membrane / Single-pass membrane protein; RKS1 (Q9ZT07) - G-type lectin S-receptor-like serine/threonine-protein kinase RKS1 - Arabidopsis thaliana (Mouse-ear cress) - 4 TMS - Cell membrane / Single-pass type I membrane protein; PBL2 (O49839) - Probable serine/threonine-protein kinase PBL2 - Arabidopsis thaliana (Mouse-ear cress)

1.A.87.2.19  Probable LRR receptor-like serine/threonine-protein kinase IRK of 964 aas and 2 or 3 TMSs, one at the N-terminus, one large peak at ~residues 610 - 640, and possibly one at the C-terminus of the protein. Distinct ADP-ribosylation factor-GTP exchange factors govern the opposite polarity of two receptor kinases, one of which is IRK, and the other is K0IN (Rodriguez-Furlan et al. 2023).
  Example: IRK of Arabidopsis thaliana
  Substrates: ATP
  Protein: IRK (Q9LY03) - Probable LRR receptor-like serine/threonine-protein kinase IRK - Arabidopsis thaliana (Mouse-ear cress) - 2 TMS - Cell membrane / Single-pass type I membrane protein

1.A.87.2.20  Cysteine-rich receptor-like (ser/thr) protein kinase 17, CRK17, of 686 aas and two TMSs, one at the N-terminus and one at residue 310.
  Example: CRK17 of Arabidopsis thaliana
  Protein: CRK17 (Q8L710) - Cysteine-rich receptor-like protein kinase 17 - Arabidopsis thaliana (Mouse-ear cress) - 3 TMS - Membrane / Single-pass membrane protein

1.A.87.3.1  Plant cadmium resistance, PCR, protein of 164 aas. It shows homology to the C-terminal PLAC8 domain of MCA1 and 2. Strontium alleviates the growth inhibition and toxicity caused by cadmium in rice seedlings (Liu et al. 2023).
  Example: Cadmium resistance protein of Solanum lycopersicum (Tomato) (Lycopersicon esculentum) [Plants]
  Substrates: cadmium(2+)
  Protein: K4ASB4 - Uncharacterized protein - Solanum lycopersicum (Tomato)

1.A.87.3.2  Plant Cadmium Resistance (PCR) protein. This protein corresponds to the C-terminal PLAC8 domain of MCA1 (TC# 1.A.87.1.1) (Song et al., 2011). The plant cadmium resistance (PCR) gene family has been characterized in Brassica napus and one member, has been functionally analyzed: BnPCR10.1 is involved in cadmium and copper tolerance( (Liu et al. 2023).
  Example: PLAC8 family protein of Arabidopsis thaliana [Plants]
  Substrates: cadmium(2+)
  Protein: PCR3 (P0CW97) - Protein PLANT CADMIUM RESISTANCE 3 - Arabidopsis thaliana (Mouse-ear cress) - 2 TMS - Membrane / Single-pass membrane protein

1.A.87.3.3  Sea squirt membrane protein of 110 aas
  Example: Membrane protein of Ciona intestinalis [Animals]
  Protein: LOC100182241 (F6V5N5) - Uncharacterized protein - Ciona intestinalis (Transparent sea squirt) - 3 TMS

1.A.87.3.4  Uncharacterized protein of 161 aas
  Example: UP of Capsella rubella [Plants]
  Protein: R0GDY0 - Uncharacterized protein - Capsella rubella

1.A.87.3.5  Plant cadmium resistance 6 protein, CadR6, of 224 aas.
  Example: CadR6 of Arabidopsis thaliana [Plants]
  Substrates: cadmium(2+)
  Protein: PCR6 (Q9M9A5) - Protein PLANT CADMIUM RESISTANCE 6 - Arabidopsis thaliana (Mouse-ear cress) - 2 TMS - Membrane / Single-pass membrane protein

1.A.87.3.6  Uncharacterized protein of 186 aas
  Example: UP of Glycine max [Plants]
  Protein: FWL5 (C6SYU2) - Putative uncharacterized protein - Glycine max (Soybean)

1.A.87.3.7  Plant cadmium resistance 1 protein of 151 aas and 2 TMSs. PCR1. Involved in glutathione-independent cadmium resistance. Reduces cadmium uptake rather than activating efflux, but is not closely coupled to calcium transport (Song et al. 2011).
  Example: PCR1 of Arabidopsis thaliana [Plants]
  Substrates: cadmium(2+), zinc(2+)
  Protein: PCR1 (Q9LQU2) - Protein PLANT CADMIUM RESISTANCE 1 - Arabidopsis thaliana (Mouse-ear cress) - Cell membrane / Multi-pass membrane protein

1.A.87.3.8  Plant cadmium resistance 2 (PCR2) protein. Zinc ion exporter (Song et al. 2010; Song et al. 2011). Involved in glutathione-independent cadmium resistance. Reduces cadmium uptake rather than activating efflux, but is not closely coupled to calcium transport.
  Example: PCR2 of Arabidopsis thaliana [Plants]
  Substrates: cadmium(2+), zinc(2+)
  Protein: PCR2 (Q9LQU4) - Protein PLANT CADMIUM RESISTANCE 2 - Arabidopsis thaliana (Mouse-ear cress) - 2 TMS - Cell membrane / Single-pass membrane protein

1.A.87.3.9  FW2.2-like (FWL) protein of 180 aas and 2 or 3 TMSs. It is involved in plant and fruit development, and possibly in calcium transport (Libault and Stacey 2010). See family description for details about its possible functions in the tomato (Beauchet et al. 2021).
  Example: FWL of Persea americanan (Avocado) [Plants]
  Substrates: calcium(2+)
  Protein: D2KQP5 - Fruit weight 2.2-like protein - Persea americana (Avocado) - 2 TMS

1.A.87.3.10  Fruit-weight 2.2 protein of 197 aas and 3 TMSs. May be involved in Cd2+ resistance as well as translocation of Cd2+ from roots to shoots (Xiong et al. 2018). May form homooligomeric structures in the membrane.
  Example: FWL protein of Medicago truncatula (Barrel medic) (Medicago tribuloides)
  Substrates: cadmium(2+)
  Protein: G7JLA3 - Fruit weight 2.2 protein - Medicago truncatula (Barrel medic) - 2 TMS

1.A.87.3.11  Fruit-weight 2.2 protein of 161 aas and 4 TMSs. May be involved in Cd2+ resistance as well as translocation of Cd2+ from roots to shoots (Xiong et al. 2018). May form homooligomeric structures in the membrane.
  Example: FWL protein of Medicago truncatula (Barrel medic) (Medicago tribuloides)
  Substrates: cadmium(2+)
  Protein: G7JLA2 - Fruit weight 2.2 protein - Medicago truncatula (Barrel medic) - 3 TMS

1.A.87.3.12  Fruit Weight 2.2 (FW2.2) protein of 163 aas and possibly 3 TMSs. See family description for details (Beauchet et al. 2021).
  Example: FW2.2 of Solanum lycopersicum (Tomato) (Lycopersicon esculentum)
  Protein: fw2.2 (Q9LKV7) - Fw2.2 - Solanum lycopersicum (Tomato)

1.A.87.3.13  Protein PLANT CADMIUM RESISTANCE 10 of 190 aas and 2 (or 3) TMSs. It transports (expels) cadmium, lead and aluminum ions, thereby protecting the plant from these toxic cations for more appreciable growth (Guan et al. 2023).
  Example: Cadmium resistance 10 protein of Populus euphratica (Euphrates poplar)
  Substrates: cadmium(2+), lead(2+), aluminium(3+)
  Protein: XP_011040656.1 - PREDICTED: protein PLANT CADMIUM RESISTANCE 10 - Populus euphratica - 1 TMS

1.A.87.4.1  Ubiquitin protein ligase with the first 250 aas homologous to MCA2.
  Example: Ubiquitin ligase of Physcomitrella patens [Plants]
  Substrates: calcium(2+)
  Protein: A9T3V6 - Predicted protein - Physcomitrella patens subsp. patens (Moss)

1.A.87.4.2  U box containing protein 15
  Example: U box protein of Solanum lycopersicum (Tomato) (Lycopersicon esculentum) [Plants]
  Protein: K4BVX1 - Uncharacterized protein - Solanum lycopersicum (Tomato) - 1 TMS

1.A.87.5.1  Protein kinase_Tyr of 657 aas with N-terminal domain similar to that of MCA1, with N-terminal TMS containing a conserved aspartyl residue.
  Example: PKinase-Tyr of Phanerochaete carnosa [Fungi]
  Substrates: calcium(2+)
  Protein: K5VEV0 - Uncharacterized protein - Phanerochaete carnosa (strain HHB-10118-sp) (White-rot fungus)